Relations of Homo sapiens PRB1 in Comparative Toxicogenomics Database, through Pathway Commons

PRB1 is affected by Resveratrol [PMID 23557933]; Zinc deficiency [PMID 18356318]; benzo[a]pyrene [PMID 27901495]; silicon dioxide [PMID 23806026].